Ubiquinone biosynthesis in Burkholderia multivorans (strain ATCC 17616 / 249)

Class: Cofactor biosynthesis

Member: 3-demethoxyubiquinol 3-hydroxylase, gene coq7 (Bmul_2846), UniProt A9AJ26, EC 1.14.99.60
  a 5-methoxy-2-methyl-3-(all-trans-polyprenyl)benzene-1,4-diol + AH2 + O2 = a 3-demethylubiquinol + A + H2O [RHEA:50908]
  Cofactors: Fe cation
  Location: Cell membrane; Peripheral membrane protein
  Evidence for the pathway: by sequence model
Member: 4-hydroxybenzoate octaprenyltransferase, gene ubiA (Bmul_2657), UniProt A9AGE2, EC 2.5.1.39
  all-trans-octaprenyl diphosphate + 4-hydroxybenzoate = 4-hydroxy-3-(all-trans-octaprenyl)benzoate + diphosphate [RHEA:27782]
  Cofactors: Mg(2+)
  Location: Cell inner membrane; Multi-pass membrane protein
  Function: Catalyzes the prenylation of para-hydroxybenzoate (PHB) with an all-trans polyprenyl group. Mediates the second step in the final reaction sequence of ubiquinone-8 (UQ-8) biosynthesis, which is the condensation of the polyisoprenoid side chain with PHB, generating the first membrane-bound Q intermediate 3-octaprenyl-4-hydroxybenzoate.
  Evidence for the pathway: by sequence model
Member: 3-octaprenyl-4-hydroxybenzoate carboxy-lyase, gene ubiD (Bmul_2445), UniProt A9AF28, EC 4.1.1.98
  a 4-hydroxy-3-(all-trans-polyprenyl)benzoate + H(+) = a 2-(all-trans-polyprenyl)phenol + CO2 [RHEA:41680]
  Cofactors: prenylated FMN, Mn(2+)
  Location: Cell membrane; Peripheral membrane protein
  Evidence for the pathway: by sequence model
Member: Ubiquinone/menaquinone biosynthesis C-methyltransferase UbiE, gene ubiE (Bmul_0567), UniProt A9AFC0, EC 2.1.1.163, 2.1.1.201
  a 2-demethylmenaquinol + S-adenosyl-L-methionine = a menaquinol + S-adenosyl-L-homocysteine + H(+) [RHEA:42640]
  a 2-methoxy-6-(all-trans-polyprenyl)benzene-1,4-diol + S-adenosyl-L-methionine = a 5-methoxy-2-methyl-3-(all-trans-polyprenyl)benzene-1,4-diol + S-adenosyl-L-homocysteine + H(+) [RHEA:28286]
  Evidence for the pathway: by sequence model
Member: Ubiquinone biosynthesis O-methyltransferase, gene ubiG (Bmul_2266), UniProt A9ADW3, EC 2.1.1.222, 2.1.1.64
  a 3-demethylubiquinol + S-adenosyl-L-methionine = a ubiquinol + S-adenosyl-L-homocysteine + H(+) [RHEA:44380]
  a 3-(all-trans-polyprenyl)benzene-1,2-diol + S-adenosyl-L-methionine = a 2-methoxy-6-(all-trans-polyprenyl)phenol + S-adenosyl-L-homocysteine + H(+) [RHEA:31411]
  Evidence for the pathway: by sequence model
